# gbdR regulon

Organism: Pseudomonas aeruginosa PAO1
Source: Abasy Atlas

Activated targets (12):
- dgcA (PA5398), dimethylglycine catabolism protein DgcA: strong evidence
- pchP (PA5292), phosphorylcholine phosphatase: strong evidence
- soxB (PA5416), sarcosine oxidase subunit beta: strong evidence
- soxA (PA5418), sarcosine oxidase subunit alpha: strong evidence
- soxG (PA5419), sarcosine oxidase subunit gamma: strong evidence
- soxD (PA5417), sarcosine oxidase subunit delta: strong evidence
- glyA1 (PA5415), serine hydroxymethyltransferase: strong evidence
- dgcB (PA5399), dimethylglycine catabolism protein DgcB: strong evidence
- gbdR (PA5380), protein GbdR: strong evidence
- sdaB (PA5379), L-serine dehydratase: strong evidence
- gbcB (PA5411), protein GbcB: strong evidence
- gbcA (PA5410), protein GbcA: strong evidence

Repressed targets (1):
- PA5388, hypothetical protein: strong evidence

Targets with both effects (1):
- plcH (PA0844), hemolytic phospholipase C: strong evidence

Targets with no stated sign (28):
- rpsG (PA4267), 30S ribosomal protein S7: strong evidence
- PA3836, hypothetical protein: strong evidence
- PA3835, hypothetical protein: strong evidence
- wbpG (PA3150), LPS biosynthesis protein WbpG: strong evidence
- phzD1 (PA4213), phenazine biosynthesis protein PhzD: strong evidence
- hisF2 (PA3151), imidazole glycerol phosphate synthase subunit HisF: strong evidence
- phzF2 (PA4215), phenazine biosynthesis protein: strong evidence
- phzB1 (PA4211), phenazine biosynthesis protein: strong evidence
- wbpA (PA3159), UDP-N-acetyl-d-glucosamine 6-dehydrogenase: strong evidence
- PA2698, hydrolase: strong evidence
- cupB3 (PA4084), usher CupB3: strong evidence
- PA3044, two-component sensor: strong evidence
- PA3045, two-component response regulator: strong evidence
- oprI (PA2853), outer membrane lipoprotein OprI: strong evidence
- bfrB (PA3531), bacterioferritin: strong evidence
- phzA1 (PA4210), phenazine biosynthesis protein: strong evidence
- PA4087, hypothetical protein: strong evidence
- PA3291, hypothetical protein: strong evidence
- PA3290, hypothetical protein: strong evidence
- phzE1 (PA4214), phenazine biosynthesis protein PhzE: strong evidence
- PA4139, hypothetical protein: strong evidence
- fimV (PA3115), Motility protein FimV: strong evidence
- phzG1 (PA4216), pyridoxamine 5'-phosphate oxidase: strong evidence
- wzy (PA3154), B-band O-antigen polymerase: strong evidence
- dusA (PA2795), tRNA-dihydrouridine synthase A: strong evidence
- PA2459, hypothetical protein: strong evidence
- phzC1 (PA4212), phenazine biosynthesis protein PhzC: strong evidence
- arnB (PA3552), UDP-4-amino-4-deoxy-L-arabinose--oxoglutarate aminotransferase: strong evidence

Regulator gene: PA5380, protein GbdR
